# Nudt3, nudix (nucleotide diphosphate linked moiety X)-type motif 3 (Mus musculus)

Lipid-related gene in the LIPID MAPS Proteome Database (LMP003256). Gene ID 56409. UniProt Q9JI46, B2KF67.

Synonyms: 1110011B09Rik; AA960325; Dipp; Dipp1
Map Location: 17 A3.3 17
Similarity: Belongs to the Nudix hydrolase family.
GO function: hydrolase activity (IEA)
Domains: NUDIX hydrolase domain; NUDIX hydrolase domain-like; NUDIX hydrolase, conserved site